alpha-D-GalA-(1->3)-alpha-D-GalA-(1->3)-beta-D-GlcNAc-(1->4)-[beta-D-Gal-(1->3)]-alpha-D-GalNAc-PP-undecaprenol (cpd47326) in ModelSEED biochemistry

formula C89H140N2O34P2, charge -4, mass 1844.025; SMILES CC(=O)N[C@H]1[C@@H](OP(=O)([O-])OP(=O)([O-])OC/C=C(/C)CC/C=C(/C)CC/C=C(/C)CC/C=C(/C)CC/C=C(/C)CC/C=C(/C)CC/C=C(/C)CC/C=C(/C)CC/C=C(/C)CC/C=C(/C)CCC=C(C)C)O[C@H](CO)[C@H](O[C@@H]2O[C@H](CO)[C@@H](O)[C@H](O[C@@H]3O[C@H](C(=O)[O-])[C@H](O)[C@H](O[C@H]4O[C@H](C(=O)[O-])[C@H](O)[C@H](O)[C@H]4O)[C@H]3O)[C@H]2NC(C)=O)[C@@H]1O[C@@H]1O[C@H](CO)[C@H](O)[C@H](O)[C@H]1O; InChIKey YNFMDROALNMJCX-OACFUHFTSA-J

MetaCyc CPD-24001

Formed in:
- alpha-D-GalA-(1->3)-alpha-D-GalA-(1->3)-beta-D-GlcNAc-(1->4)-[beta-D-Gal-(1->3)]-alpha-D-GalNAc-PP-undecaprenol [inside] <=> alpha-D-GalA-(1->3)-alpha-D-GalA-(1->3)-beta-D-GlcNAc-(1->4)-[beta-D-Gal-(1->3)]-alpha-D-GalNAc-PP-undecaprenol [outside] (rxn59334)
Consumed in:
- H2O + 2 alpha-D-GalA-(1->3)-alpha-D-GalA-(1->3)-beta-D-GlcNAc-(1->4)-[beta-D-Gal-(1->3)]-alpha-D-GalNAc-PP-undecaprenol <=> Bactoprenyl diphosphate + Escherichia coli serotype O:113 O antigen (rxn58082)